Genome-scale metabolic model of Staphylococcus epidermidis ATCC 12228 (BioModels MODEL2012220002): sep00670
Organism: Staphylococcus epidermidis ATCC 12228
18 reactions and 13 genes.

reaction | equation | compartment | EC | gene rule | PMID
HCYSMT: Homocysteine S-methyltransferase | S-Adenosyl-L-methionine + L-Homocysteine → S-Adenosyl-L-homocysteine + H+ + L-Methionine | cytosol | 2.1.1.-, 2.1.1.10 | NP_765936.1 | -
IMPC: IMP cyclohydrolase | H2O + IMP ⇌ 5-Formamido-1-(5-phospho-D-ribosyl)imidazole-4-carboxamide | cytosol | 2.1.2.3, 3.5.4.10 | NP_764326.1 | -
AICART: Phosphoribosylaminoimidazolecarboxamide formyltransferase | 10-Formyltetrahydrofolate + 5-Amino-1-(5-Phospho-D-ribosyl)imidazole-4-carboxamide ⇌ 5-Formamido-1-(5-phospho-D-ribosyl)imidazole-4-carboxamide + 5,6,7,8-Tetrahydrofolate | cytosol | 2.1.2.3 | NP_764326.1 | -
DHFR: Dihydrofolate reductase | 7,8-Dihydrofolate + H+ + NADPH ⇌ NADP+ + 5,6,7,8-Tetrahydrofolate | cytosol | 1.5.1.3 | NP_764674.1 | -
FTHFLi: Formate-tetrahydrofolate ligase | ATP + Formate + 5,6,7,8-Tetrahydrofolate → 10-Formyltetrahydrofolate + ADP + Phosphate | cytosol | 6.3.4.3 | NP_764316.1 | -
GARFT: Phosphoribosylglycinamide formyltransferase | 10-Formyltetrahydrofolate + N1-(5-Phospho-D-ribosyl)glycinamide ⇌ N2-Formyl-N1-(5-phospho-D-ribosyl)glycinamide + H+ + 5,6,7,8-Tetrahydrofolate | cytosol | 2.1.2.2 | NP_764325.1 | -
GCCb: Glycine cleavage complex | 5,6,7,8-Tetrahydrofolate + S Aminomethyldihydrolipoylprotein CH6NS2X → 5,10-Methylenetetrahydrofolate + Ammonium + Dihydrolipolprotein H2S2X | cytosol | 2.1.2.10 | NP_764151.1 and NP_764777.1 | -
GHMT2r: Glycine hydroxymethyltransferase, reversible | L-Serine + 5,6,7,8-Tetrahydrofolate ⇌ Glycine + H2O + 5,10-Methylenetetrahydrofolate | cytosol | 2.1.2.1 | NP_765265.1 | -
GLYCL: Glycine Cleavage System | Glycine + NAD+ + 5,6,7,8-Tetrahydrofolate → CO2 + 5,10-Methylenetetrahydrofolate + NADH + Ammonium | cytosol | 1.8.1.4, 2.1.2.10, 1.4.4.2 | NP_764777.1 | -
MTHFD: Methylenetetrahydrofolate dehydrogenase (NADP) | 5,10-Methylenetetrahydrofolate + NADP+ ⇌ 5,10-Methenyltetrahydrofolate + NADPH | cytosol | 1.5.1.5 | NP_764316.1 | -
TMDS: Thymidylate synthase | DUMP + 5,10-Methylenetetrahydrofolate → 7,8-Dihydrofolate + DTMP | cytosol | 2.1.1.45 | NP_764675.1 | -
MTHFR2: 5,10-methylenetetrahydrofolate reductase (NADH) | H+ + 5,10-Methylenetetrahydrofolate + NADH → 5-Methyltetrahydrofolate + NAD+ | cytosol | 1.5.1.20 | NP_765936.1 | -
METS: Methionine synthase | 5-Methyltetrahydrofolate + L-Homocysteine → L-Methionine + 5,6,7,8-Tetrahydrofolate | cytosol | 2.1.1.13 | NP_765936.1 and NP_765937.1 | -
MTHFR3: 5 10 methylenetetrahydrofolatereductase  NADPH | H+ + 5,10-Methylenetetrahydrofolate + NADPH → 5-Methyltetrahydrofolate + NADP+ | cytosol | 1.5.1.20 | NP_765936.1 | -
MTHFC: Methenyltetrahydrofolate cyclohydrolase | 10-Formyltetrahydrofolate + H+ → H2O + 5,10-Methenyltetrahydrofolate | cytosol | 1.5.1.15, 3.5.4.9 | NP_764963.1 | -
FMETTRS: Methionyl-tRNA formyltransferase | L-Methionyl-tRNA (Met) + 10-Formyltetrahydrofolate → N-Formylmethionyl-tRNA + 5,6,7,8-Tetrahydrofolate | cytosol | 2.1.2.9 | NP_764446.1 | -
FTHFCL: 5 formethyltetrahydrofolate cyclo ligase | 5-Formyltetrahydrofolate + ATP → ADP + 5,10-Methenyltetrahydrofolate + Phosphate | cytosol | 6.3.3.2 | NP_764791.1 | -
FOMETRi: Aminomethyltransferase | 5-Formyltetrahydrofolate + H+ → H2O + 5,10-Methenyltetrahydrofolate | cytosol | 2.1.2.10 | NP_764777.1 | -